Organism: Streptococcus pneumoniae (strain P1031)

Sub-pathway: L-isoleucine from 2-oxobutanoate
Step 2 of 4: Ketol-acid reductoisomerase (NADP(+)), gene ilvC (SPP_0477), UniProt C1CIU7, EC 1.1.1.86
  (2R)-2,3-dihydroxy-3-methylbutanoate + NADP(+) = (2S)-2-acetolactate + NADPH + H(+) [RHEA:22068]
  (2R,3R)-2,3-dihydroxy-3-methylpentanoate + NADP(+) = (S)-2-ethyl-2-hydroxy-3-oxobutanoate + NADPH + H(+) [RHEA:13493]
  Cofactors: Mg(2+)
  Evidence for the pathway: by sequence model
Step 3 of 4: Dihydroxy-acid dehydratase, gene ilvD (SPP_2182), UniProt C1CNA5, EC 4.2.1.9
  (2R)-2,3-dihydroxy-3-methylbutanoate => 3-methyl-2-oxobutanoate + H2O [RHEA:24809]
  (2R,3R)-2,3-dihydroxy-3-methylpentanoate => (S)-3-methyl-2-oxopentanoate + H2O [RHEA:27694]
  Cofactors: [2Fe-2S] cluster, Mg(2+)
  Function: Functions in the biosynthesis of branched-chain amino acids. Catalyzes the dehydration of (2R,3R)-2,3-dihydroxy-3-methylpentanoate (2,3-dihydroxy-3-methylvalerate) into 2-oxo-3-methylpentanoate (2-oxo-3-methylvalerate) and of (2R)-2,3-dihydroxy-3-methylbutanoate (2,3-dihydroxyisovalerate) into 2-oxo-3-methylbutanoate (2-oxoisovalerate), the penultimate precursor to L-isoleucine and L-valine, respectively.
  Evidence for the pathway: by sequence model

Pathway: L-isoleucine biosynthesis (amino-acid biosynthesis) in Streptococcus pneumoniae (strain P1031).
